Relations of Homo sapiens TMEM102 in Comparative Toxicogenomics Database, through Pathway Commons
Gene-to-gene relations here were derived automatically, often by joining two papers through a shared chemical. They need not mean that one gene acts on the other.

TMEM102 is affected by CGP 52608 [PMID 28238834]; N(alpha)-methyl-L-tryptophan [PMID 31054353]; caffeine [PMID 35688186]; calcitriol [PMID 21592394]; iron dichloride [PMID 35984750]; paracetamol [PMID 29067470]; silicon dioxide [PMID 25895662]; sunitinib [PMID 31533062]; testosterone [PMID 21592394]; urethane [PMID 28818685].
TMEM102 is in a complex with RORA.